Target: farnesyltransferase, CAAX box, subunit beta
Class: enzyme
Family: Protein farnesyltransferase
Genes: human FNTB; mouse Fntb; rat Fntb

Ligands:
- BMS-214662 (inhibitor, inhibition; pIC50 8.9; human; PMID 11020273)
- FTI 276 (inhibitor, inhibition; pIC50 9.3; human; PMID 7592920)
- L-739,750 (inhibitor, inhibition; pIC50 8.7; human; PMID 8090782)
- LB42908 (inhibitor, inhibition; pIC50 8.6-9.1; human; PMID 11714612)
- darlifarnib (inhibitor, inhibition; pIC50 8.0; human)
- darlifarnib (inhibitor, inhibition, selective; pIC50 8.6; human)
- tipifarnib (inhibitor, inhibition; pIC50 9.1; human; PMID 12699751, 11196150)